MNXR202152: reaction in the MetaNetX namespace

Reaction: reduced [NADPH--hemoprotein reductase] (MNXM1090405) + (+)-exo-beta-bergamotene (MNXM30107) + O2 (MNXM735438) = oxidized [NADPH--hemoprotein reductase] (MNXM1090406) + (5R)-hydroxy-beta-trans-bergamotene (MNXM1378107) + H2O (WATER)
Not balanced or not checked.

The same reaction in each source database:
- Rhea 74695: (+)-exo-beta-bergamotene + reduced [NADPH--hemoprotein reductase] + O2 = (5R)-hydroxy-beta-trans-bergamotene + oxidized [NADPH--hemoprotein reductase] + H2O + H(+)
